Pathway: phospholipid metabolism
Organism: Arabidopsis thaliana (Mouse-ear cress)

Class: Lipid metabolism

Member: Lysophospholipid acyltransferase LPEAT1, gene LPEAT1 (At1g80950), UniProt Q8L7R3, EC 2.3.1.23, 2.3.1.51, 2.3.1.n6, 2.3.1.n7
  a 1-acyl-sn-glycero-3-phosphoethanolamine + an acyl-CoA => a 1,2-diacyl-sn-glycero-3-phosphoethanolamine + CoA [RHEA:32995] PMID:19445718, PMID:28408542
  a 1-acyl-sn-glycero-3-phosphate + an acyl-CoA => a 1,2-diacyl-sn-glycero-3-phosphate + CoA [RHEA:19709] PMID:19445718
  a 1-acyl-sn-glycero-3-phosphocholine + an acyl-CoA => a 1,2-diacyl-sn-glycero-3-phosphocholine + CoA [RHEA:12937] PMID:19445718, PMID:28408542
  a 1-acyl-sn-glycero-3-phospho-L-serine + an acyl-CoA => a 1,2-diacyl-sn-glycero-3-phospho-L-serine + CoA [RHEA:33191] PMID:19445718
  Location: Endoplasmic reticulum membrane; Single-pass membrane protein
  Evidence for the pathway: curator inference
Member: Lysophospholipid acyltransferase LPEAT2, gene LPEAT2 (At2g45670), UniProt Q8S8S2, EC 2.3.1.23, 2.3.1.n6, 2.3.1.n7
  a 1-acyl-sn-glycero-3-phosphoethanolamine + an acyl-CoA => a 1,2-diacyl-sn-glycero-3-phosphoethanolamine + CoA [RHEA:32995] PMID:19445718, PMID:28408542
  a 1-acyl-sn-glycero-3-phosphocholine + an acyl-CoA => a 1,2-diacyl-sn-glycero-3-phosphocholine + CoA [RHEA:12937] PMID:19445718, PMID:28408542
  a 1-acyl-sn-glycero-3-phospho-L-serine + an acyl-CoA => a 1,2-diacyl-sn-glycero-3-phospho-L-serine + CoA [RHEA:33191] PMID:19445718
  Location: Golgi apparatus membrane; Single-pass membrane protein. Late endosome membrane; Single-pass membrane protein
  Evidence for the pathway: curator inference
